2-deoxy-D-ribose 1-phosphate degradation in Vibrio cholerae serotype O1 (strain ATCC 39315 / El Tor Inaba N16961)

Class: Carbohydrate degradation

Sub-pathway: D-glyceraldehyde 3-phosphate and acetaldehyde from 2-deoxy-alpha-D-ribose 1-phosphate
Step 1 of 2: Phosphopentomutase, gene deoB (VC_2348), UniProt Q9KPL9, EC 5.4.2.7
  2-deoxy-alpha-D-ribose 1-phosphate = 2-deoxy-D-ribose 5-phosphate [RHEA:27658]
  alpha-D-ribose 1-phosphate = D-ribose 5-phosphate [RHEA:18793]
  Cofactors: Mn(2+)
  Location: Cytoplasm
  Evidence for the pathway: by sequence model
Step 2 of 2: Deoxyribose-phosphate aldolase, gene deoC (VC_2350), UniProt Q9KPL7, EC 4.1.2.4
  2-deoxy-D-ribose 5-phosphate = D-glyceraldehyde 3-phosphate + acetaldehyde [RHEA:12821]
  Location: Cytoplasm
  Function: Catalyzes a reversible aldol reaction between acetaldehyde and D-glyceraldehyde 3-phosphate to generate 2-deoxy-D-ribose 5-phosphate.
  Evidence for the pathway: by sequence model
